RHEA:37151: 1-heptadecanoyl-sn-glycero-3-phosphate + (9Z)-octadecenoyl-CoA = 1-heptadecanoyl-2-(9Z)-octadecenoyl-sn-glycero-3-phosphate + CoA

Left side:
- 1-heptadecanoyl-sn-glycero-3-phosphate [1-heptadecanoyl-sn-glycero-3-phosphate(2−)]: CHEBI:74554; formula C20H39O7P, charge -2; SMILES CCCCCCCCCCCCCCCCC(=O)OC[C@@H](O)COP(=O)([O-])[O-]
- (9Z)-octadecenoyl-CoA [oleoyl-CoA(4−)]: CHEBI:57387; formula C39H64N7O17P3S, charge -4; SMILES CCCCCCCC/C=C\CCCCCCCC(=O)SCCNC(=O)CCNC(=O)[C@H](O)C(C)(C)COP(=O)([O-])OP(=O)([O-])OC[C@H]1O[C@@H](n2cnc3c(N)ncnc32)[C@H](O)[C@@H]1OP(=O)([O-])[O-]
Right side:
- 1-heptadecanoyl-2-(9Z)-octadecenoyl-sn-glycero-3-phosphate [1-heptadecanoyl-2-oleoyl-sn-glycero-3-phosphate(2−)]: CHEBI:74556; formula C38H71O8P, charge -2; SMILES CCCCCCCC/C=C\CCCCCCCC(=O)O[C@H](COC(=O)CCCCCCCCCCCCCCCC)COP(=O)([O-])[O-]
- CoA [coenzyme A(4−)]: CHEBI:57287; formula C21H32N7O16P3S, charge -4; SMILES CC(C)(COP(=O)([O-])OP(=O)([O-])OC[C@H]1O[C@@H](n2cnc3c(N)ncnc32)[C@H](O)[C@@H]1OP(=O)([O-])[O-])[C@@H](O)C(=O)NCCC(=O)NCCS
Reaction SMILES (left to right): CCCCCCCCCCCCCCCCC(=O)OC[C@@H](O)COP(=O)([O-])[O-].CCCCCCCC/C=C\CCCCCCCC(=O)SCCNC(=O)CCNC(=O)[C@H](O)C(C)(C)COP(=O)([O-])OP(=O)([O-])OC[C@H]1O[C@@H](N2C=NC3=C2N=CN=C3N)[C@H](O)[C@@H]1OP(=O)([O-])[O-]>>CCCCCCCC/C=C\CCCCCCCC(=O)O[C@H](COC(=O)CCCCCCCCCCCCCCCC)COP(=O)([O-])[O-].CC(C)(COP(=O)([O-])OP(=O)([O-])OC[C@H]1O[C@@H](N2C=NC3=C2N=CN=C3N)[C@H](O)[C@@H]1OP(=O)([O-])[O-])[C@@H](O)C(=O)NCCC(=O)NCCS
Status: approved, chemically balanced.
Gene Ontology function: GO:0003841 1-acylglycerol-3-phosphate O-acyltransferase activity
Specific form of: a 1-acyl-sn-glycero-3-phosphate + an acyl-CoA = a 1,2-diacyl-sn-glycero-3-phosphate + CoA (RHEA:19709)

Enzymes curated in Swiss-Prot (7 proteins, 5 organisms):
- Homo sapiens (Human): LPCAT2, Lysophosphatidylcholine acyltransferase 2 (Q7L5N7; physiological direction left-to-right; experimental; PMID:20363836); AGPAT5, 1-acyl-sn-glycerol-3-phosphate acyltransferase epsilon (Q9NUQ2; physiological direction left-to-right; experimental; PMID:21173190)
- Saccharomyces cerevisiae (strain ATCC 204508 / S288c) (Baker's yeast): SLC1, 1-acyl-sn-glycerol-3-phosphate acyltransferase (P33333; physiological direction left-to-right; experimental; PMID:20694142)
- Danio rerio (Zebrafish) (Brachydanio rerio): lpcat2, Lysophosphatidylcholine acyltransferase 2 (Q502J0; physiological direction left-to-right; by similarity)
- Mus musculus (Mouse): Lpcat2, Lysophosphatidylcholine acyltransferase 2 (Q8BYI6; physiological direction left-to-right; by similarity); Agpat5, 1-acyl-sn-glycerol-3-phosphate acyltransferase epsilon (Q9D1E8; physiological direction left-to-right; by similarity)
- Rattus norvegicus (Rat): Lpcat2, Lysophosphatidylcholine acyltransferase 2 (P0C1Q3; physiological direction left-to-right; by similarity)

Literature: PMID:21173190, PMID:20363836, PMID:20694142
